Pathway figure: Apelin/APJ system–mediated signaling pathways
Paper: The Protective Effects and Mechanisms of Apelin/APJ System on Ischemic Stroke: A Promising Therapeutic Target. Yanjun Tian, et al. Front Neurol. 2020;11:75. PMC7063119, Figure 1
Automatic matches of the figure's words to Homo sapiens gene names (unchecked): HDAC4, HDAC5, KLF2

Caption: Overview of apelin/APJ system–mediated signaling pathways. Canonical ligand-dependent APJ signaling via Gαi and Gαq leads to the activation of protein kinase C (PKC), phosphatidylinositide 3-kinase (PI3K), and nitrous oxide synthase (NOS) pathways and the inhibition of adenylyl cyclase (AC) (). In endothelial cells, ligand activates a Gα13-dependent pathway that allows the transcription of myocyte enhancer factor-2 (MEF2). Moreover, the G protein–independent pathway of the apelin/APJ system is mediated by G protein–coupled receptor kinase (GRK) and β-arrestin. Arrowheads indicate activation, and blunted arrows indicate inhibition.
